pmk1
Schizosaccharomyces pombe, Gene Ontology annotations (PomBase)

Regulator gene: SPBC119.08, MAP kinase Pmk1

Targets (3):
- rnc1 (SPCC757.09c), RNA-binding protein Rnc1: target of MAP kinase activity, direct assay, PMID 12931193
- atf1 (SPBC29B5.01), Atf-CREB family transcription factor Atf1: target of MAP kinase activity, experiment, during or as part of positive regulation of cell wall organization or biogenesis, PMID 17881729
- nrd1 (SPAC2F7.11), RNA-binding protein Nrd1: target of MAP kinase activity, direct assay, during or as part of negative regulation of mitotic cytokinesis, PMID 19279143
